Type: complex
Organism: Homo sapiens

Curated causal relations that act on it:
1. PIH1D2 (PIH1 domain-containing protein 2) is a component of [this complex].
  Evidence (PMID 29844425; Homo sapiens): Systematic interaction analyses show that one RPAP3-like protein, SPAG1, binds PIH1D2 and RUVBL1/2 to form an R2TP-like complex termed R2SP. This co-chaperone is enriched in testis and among 68 of the potential clients identified, some are expressed in testis and others are ubiquitous. One substrate is liprin-α2, which organizes large signaling complexes.
2. RUVBL1 (RuvB-like 1) is a component of [this complex].
  Evidence (PMID 29844425; Homo sapiens): Systematic interaction analyses show that one RPAP3-like protein, SPAG1, binds PIH1D2 and RUVBL1/2 to form an R2TP-like complex termed R2SP. This co-chaperone is enriched in testis and among 68 of the potential clients identified, some are expressed in testis and others are ubiquitous. One substrate is liprin-α2, which organizes large signaling complexes.
3. RUVBL2 (RuvB-like 2) is a component of [this complex].
  Evidence (PMID 29844425; Homo sapiens): Systematic interaction analyses show that one RPAP3-like protein, SPAG1, binds PIH1D2 and RUVBL1/2 to form an R2TP-like complex termed R2SP. This co-chaperone is enriched in testis and among 68 of the potential clients identified, some are expressed in testis and others are ubiquitous. One substrate is liprin-α2, which organizes large signaling complexes.
4. SPAG1 (Sperm-associated antigen 1) is a component of [this complex].
  Evidence (PMID 29844425; Homo sapiens): Systematic interaction analyses show that one RPAP3-like protein, SPAG1, binds PIH1D2 and RUVBL1/2 to form an R2TP-like complex termed R2SP. This co-chaperone is enriched in testis and among 68 of the potential clients identified, some are expressed in testis and others are ubiquitous. One substrate is liprin-α2, which organizes large signaling complexes.

Regulated entity: R2SP co-chaperone
Identifier: SIGNOR-C517
Members: SPAG1, PIH1D2, RUVBL2, RUVBL1